MNXR201369: reaction in the MetaNetX namespace

Reaction: N(6)-L-threonylcarbamoyladenosine(37) in tRNA + S-adenosyl-L-methionine = S-adenosyl-L-homocysteine + N(6)-methyl,N(6)-L-threonylcarbamoyladenosine(37) in tRNA
Not balanced or not checked.

The same reaction in each source database:
- Rhea 70027: N(6)-L-threonylcarbamoyladenosine(37) in tRNA + S-adenosyl-L-methionine = N(6)-methyl,N(6)-L-threonylcarbamoyladenosine(37) in tRNA + S-adenosyl-L-homocysteine + H(+)
